Organism: Homo sapiens

Regulation collected from pathway and interaction resources:
ARAF (Serine/threonine-protein kinase A-Raf) acts on [this gene product] [HPRD, PhosphoPoint, SPIKE; PMID 16189514, 16713569]
STAT6 (Signal transducer and activator of transcription 6) regulates transcription of [this gene product] [PAZAR; PMID 21828071]
hsa-miR-373-3p targets the mRNA of [this gene product] [miRecords; PMID 15685193]
Binding partners, no direction known: ARRDC1 [HINT, HuRI, IntAct; PMID 38270169, 32296183]; ATXN1 [HPRD, IntAct, Lit-BM-17, SPIKE; PMID 16713569, 32814053]; BAG6 [HPRD, HuRI, IntAct, SPIKE; PMID 16189514, 25416956, 16713569]; C1QTNF2 [HuRI, IntAct; PMID 25416956, 32296183]; COL8A1 [HPRD, SPIKE; PMID 16189514, 16713569]; CPSF6 [ELM, HPRD, SPIKE; PMID 16189514, 16713569]; CUL3 [HINT, HPRD, HuRI, InnateDB, IntAct; PMID 17543862, 27716508, 30190310, 34591642, 35120648, 18303015, 21145461, 25416956, 32296183]; DVL2 [ELM, IntAct; PMID 22826439, 32574548, 35509083, 27107012]; DVL3 [ELM, HINT, HPRD, HuRI, IntAct, SPIKE; PMID 16547521, 22826439, 32032490, 32574548, 16189514, 32296183, 16713569]; INMT [HuRI, IntAct; PMID 25416956, 32296183]; [this gene product] [HINT, HPRD, HuRI, IntAct; PMID 30190310, 32032490, 32574548, 32814905, 16189514, 25416956, 27107012, 32296183]; KLHL2 [HINT, HPRD, HuRI, IntAct, SPIKE; PMID 30190310, 33961781, 16189514, 21516116, 32296183, 16713569]; KLHL24 [HINT, HuRI, IntAct; PMID 30190310, 32296183]; KLHL3 [HINT, IntAct; PMID 33961781, 32296183]; LNX1 [HPRD, HuRI, IntAct, SPIKE; PMID 16189514, 32296183, 16713569]; MED28 [HPRD, SPIKE; PMID 16189514, 16713569]; MPP1 [HuRI, IntAct; PMID 25416956, 32296183]; NDC80 [HPRD, SPIKE; PMID 16189514, 16713569]; NTAQ1 [HuRI, IntAct; PMID 25416956, 27107012, 32296183]; PDGFRB [HuRI, IntAct; PMID 25416956, 32296183]; PEF1 [ELM, HINT, HuRI, InnateDB, IntAct; PMID 27716508, 32574548, 30190310, 16189514, 25416956, 32296183]; PLEKHA4 [ELM, HuRI; PMID 31091453, 32574548]; PRR13 [HPRD, HuRI, IntAct, SPIKE; PMID 16189514, 25416956, 32296183]; RPP25L [HuRI, IntAct; PMID 25416956, 32296183]; SDCBP [HuRI, IntAct; PMID 25416956, 27107012, 32296183]; SNX20 [HPRD, HuRI, IntAct, SPIKE; PMID 16189514, 25416956]; TBC1D10C [HuRI, IntAct; PMID 25416956, 32296183]; TTBK2 [HuRI, IntAct; PMID 25416956, 32296183]; VEGFB [HuRI, IntAct; PMID 32296183]; VTA1 [HPRD, SPIKE; PMID 16189514, 16713569]

Intercellular roles and location: intracellular

Target: KLHL12
Identifier: Q53G59
Protein name: Kelch-like protein 12